Relations of Homo sapiens ECEL1 in Comparative Toxicogenomics Database, through Pathway Commons

ECEL1 is affected by N-methyl-4-phenylpyridinium [PMID 24810058]; Resveratrol [PMID 23557933]; all-trans-retinoic acid [PMID 23724009]; arsenite(3-) [PMID 23974009]; benzo[a]pyrene [PMID 27901495]; bis(2-ethylhexyl) phthalate [PMID 31163220]; folic acid [PMID 21867686]; paracetamol [PMID 22230336]; rotenone [PMID 29955902]; silicon dioxide [PMID 25895662]; sunitinib [PMID 31533062]; valproic acid [PMID 25979313, 29154799].